MNXR110433: R06666

Reaction: dTDP + 3 H(+) + 100-2 = dTDP-beta-L-rhodinose + Aquayamycin
Mass and charge balanced.
Compounds:
- dTDP (MNXM152; chebi:58369), C10H13N2O11P2, charge -3, SMILES CC1=CN([C@H]2C[C@H](O)[C@@H](COP(=O)([O-])OP(=O)([O-])[O-])O2)C(=O)NC1=O
- H(+) (MNXM1; mnx:PROTON), H, charge 1, SMILES [H+]
- 100-2 (MNXM6628; chebi:31049), C31H36O12, charge 0, SMILES C[C@@H]1O[C@@H](O[C@]23C(=O)C[C@](C)(O)C[C@@]2(O)C=CC2=C3C(=O)C3=CC=C([C@H]4C[C@@H](O)[C@H](O)[C@@H](C)O4)C(O)=C3C2=O)CC[C@@H]1O
- dTDP-beta-L-rhodinose (MNXM3590; chebi:32341), C16H26N2O13P2, charge 0, SMILES CC1=CN([C@H]2C[C@H](O)[C@@H](COP(=O)(O)OP(=O)(O)O[C@@H]3CC[C@H](O)[C@H](C)O3)O2)C(=O)NC1=O
- Aquayamycin (MNXM7080; chebi:31230), C25H26O10, charge 0, SMILES C[C@H]1O[C@@H](C2=CC=C3C(=O)C4=C(C=C[C@]5(O)C[C@@](C)(O)CC(=O)[C@]45O)C(=O)C3=C2O)C[C@@H](O)[C@@H]1O

The same reaction in each source database:
- KEGG R06666: Aquayamycin + dTDP-beta-L-rhodinose <=> 100-2 + dTDP
- ModelSEED rxn04501 (R06666): Aquayamycin + dTDP-beta-L-rhodinose = dTDP + 100-2
